# Cysltr2, cysteinyl leukotriene receptor 2 (Rattus norvegicus)

Lipid-related gene in the LIPID MAPS Proteome Database (LMP012930). Gene ID 170926. UniProt Q924T9.

Synonyms: Cyslt2;
Alternate names: cysteinyl leukotriene receptor 2; RSBPT32; cysteinyl leukotriene CysLT2 receptor;
Map Location: 15p11
Summary: putative cysteinyl leukotriene receptor [RGD, Feb 2006]
Function: Receptor for cysteinyl leukotrienes. The response is mediated via a G-protein that activates a phosphatidylinositol- calcium second messenger system (By similarity)
Similarity: Belongs to the G-protein coupled receptor 1 family
Subcellular Location: Cell membrane; Multi-pass membrane protein.
KEGG pathways: Calcium signaling pathway; Neuroactive ligand-receptor interaction
Reactome pathways: Class A/1 (Rhodopsin-like receptors); Eicosanoid ligand-binding receptors; G alpha (q) signalling events; GPCR downstream signaling; GPCR ligand binding; Gastrin-CREB signalling pathway via PKC and MAPK; Leukotriene receptors; Signal Transduction; Signaling by GPCR
GO function: cysteinyl leukotriene receptor activity (IEA)
GO process: positive regulation of ERK1 and ERK2 cascade (IMP); positive regulation of angiogenesis (IMP); positive regulation of cell death (IMP)
GO component: integral component of membrane (IEA); plasma membrane (IEA)
Domains: Cysteinyl leukotriene receptor; Cysteinyl leukotriene receptor 2; G protein-coupled receptor, rhodopsin-like; GPCR, rhodopsin-like, 7TM